# Triptan
KEGG drug group DG01943
Also called: 5-HT1B/1D-receptor agonist, antimigraine drug

Class:
* Analgesic

Members:
* Sumatriptan
* D00451  Sumatriptan (JAN/USP/INN)  <JP/US>
* D00676  Sumatriptan succinate (JAN/USP)  <JP/US>
* Naratriptan
* D08255  Naratriptan (INN)
* D00674  Naratriptan hydrochloride (JAN/USP)  <JP/US>
* D00415  Zolmitriptan (JAN/USP/INN)  <JP/US>
* Rizatriptan
* D08485  Rizatriptan (INN)
* D00675  Rizatriptan benzoate (JAN/USP)  <JP/US>
* D05740  Rizatriptan sulfate (USAN)
* Almotriptan
* D02824  Almotriptan (USAN)
* D02825  Almotriptan malate (USP)  <US>
* Eletriptan
* D07887  Eletriptan (INN)
* D01973  Eletriptan hydrobromide (JAN/USAN)  <JP/US>
* D11617  Eletriptan hydrobromide monohydrate
* Frovatriptan
* D07997  Frovatriptan (INN)
* D04264  Frovatriptan succinate (USAN)  <US>
* D03014  Avitriptan fumarate (USAN)

Comment:
* ATC code: N02CC
